Candidate Homo sapiens genes, from OCR of the figure and alias matching: MAP2K4, TP53, SELENOW, MAPK9

Caption: Schematic diagram of proposed pathway for delayed cell cycle progression from SEPW1 silencing.
Paper: Delayed Cell Cycle Progression in Selenoprotein W-depleted Cells Is Regulated by a Mitogen-activated Protein Kinase Kinase 4-p38/c-Jun NH2-terminal Kinase-p53 Pathway. Wayne Chris Hawkes, et al. J Biol Chem. 2012 Aug 10;287(33):27371-27379. PMC3431642, FIGURE 5
Pathway figure: Schematic diagram of proposed pathway for delayed cell cycle progression from SEPW1 silencing
